Organism: Arabidopsis thaliana
Source: PlantGSEA

Genes (52):
ABF3, AG, ALC, AT3G10590, AT4G27900, AT4G37180, AT5G06490, AT5G17650, ATAF1, BHLH32, BLH3, CDF1, CDF3, COL2, COL4, DOF1, DREB2A, GATA12, GATA3, GATA9, HB-12, HB-7, HB40, HSF4, IDD11,
IDD7, IRX1, KAN2, KNAT3, MP, MYB28, MYB94, MYB98, NAC032, NAC073, NAC083, NAC089, NAC100, NAM, NF-YB2, NUDT2, PHV, RAP2.2, RAP2.4, RD26, RLT2, SPL, STH, STO, TGA9,
WRKY42, WUS

Late repressed TFs in Jasmonate responsive transcription factors (Table S3 PubmedID:16805732)

Gene list: MANDAOKAR_JASMONATE_IATE_TFS_DN
In Arabidopsis, jasmonate is required for stamen and pollen maturation. Mutants deficient in jasmonate synthesis, such as opr3, are male-sterile but become fertile when jasmonate is applied to developing flower buds. We have used atH1 oligonucleotide arrays to follow gene expression in opr3 stamens for 22 h following jasmonate treatment. In these experiments, a total of 821 genes were specifically induced by jasmonate and 480 genes were repressed. Comparisons with Data from previous studies indicate that these genes constitute a stamen-specific jasmonate transcriptome, with a large proportion (70%) of the genes expressed in the sporophytic tissue but not in the pollen. Bioinformatics tools allowed us to associate many of the induced genes with metabolic pathways that are probably upregulated during jasmonate-induced maturation. Our pathway analysis led to the identification of specific genes within larger families of homologues that apparently encode stamen-specific isozymes. Extensive additional analysis of our Dataset identified 13 transcription factors that may be key regulators of the stamen maturation processes triggered by jasmonate. Two of these transcription factors, MYB21 and MYB24, are the only members of subgroup 19 of the R2R3 family of MYB proteins. A myb21 mutant obtained by reverse genetics exhibited shorter anther filaments, delayed anther dehiscence and greatly reduced male fertility. A myb24 mutant was phenotypically wild-type, but production of a myb21 myb24 double mutant indicated that introduction of the myb24 mutation exacerbated all three aspects of the myb21 phenotype. Exogenous jasmonate could not restore fertility to myb21 or myb21 myb24 mutant plants. Together with the Data from transcriptional profiling, these results indicate that MYB21 and MYB24 are induced by jasmonate and mediate important aspects of the jasmonate response during stamen development.
Authors: Liming Lai and Xijin Ge
Collection: Literature
